Candidate Homo sapiens genes, from OCR of the figure and alias matching: NOTUM, SOST, LRP5

Caption: Inhibitors of the FZD/LRP/Wnt signalling cascade. This figure gives an overview of the inhibitors of LRP, FZD and Wnt that are discussed in this review. SOST, Wise and DKks interact with LRP and prevent its interaction with Wnt, thus preventing signal transduction. Inhibition of Wnt ligand can occur via WIF‐1, an inhibitor molecule that binds to Wnt and prevents its interaction with LRP/FZD. Furthermore, Wnt can be inactivated by the membrane‐tethered protease TIKI and extracellular de‐acylase Notum. sFRPs can function as Wnt signalling inhibitors by interacting with both Wnt and FZD. In addition, intracellular mi‐RNAs are known to interact with FZD‐coding mRNA to prevent translation, thereby decreasing FZD levels on the membrane. In addition to endogenous Wnt pathway inhibitors, two antibodies (OMP‐54F28 targeting Wnt and OMP‐18R5 targeting FZD) are being currently explored as therapeutic agents.
Paper: WNT signalling events near the cell membrane and their pharmacological targeting for the treatment of cancer. Else Driehuis, et al. Br J Pharmacol. 2017 Dec;174(24):4547-4563. PMC5727251, F4
Pathway figure: Inhibitors of the FZD/LRP/Wnt signalling cascade
